Organism: Pseudomonas aeruginosa PAO1
Source: Abasy Atlas

Activated targets (4):
- rhlA (PA3479), rhamnosyltransferase subunit A: strong evidence
- rhlB (PA3478), rhamnosyltransferase subunit B: strong evidence
- pqsA (PA0996), coenzyme A ligase: strong evidence
- phnA (PA1001), anthranilate synthase component I: strong evidence

Regulon: PA2657 regulon
Regulator gene: two-component response regulator
